Organism: Homo sapiens
Source: CORUM
Cell line: HEK293 cells
Purification: coimmunoprecipitation
Reference: PMID 20856870

Subunits (2):
- NPHP1 (nephrocystin 1): Nephrocystin-1
- PKD1 (polycystin 1, transient receptor potential channel interacting): Polycystin-1

Complex: NPHP1-PKD1 complex
Functions: apoptotic process; cilium assembly
